Organism: Homo sapiens

Ligands in cell-cell communication lists:
GAL (Galanin peptides): listed by OmniPath ligrecextra
GALP (Galanin-like peptide): listed by OmniPath ligrecextra

Receptor: GALR1+GPR151